L-Homomethionine Biosynthesis (SMP0121204, PW122497)

Organism: Arabidopsis thaliana
Category: Metabolite Pathway / Metabolic

Description:
A non-protein amino acid and a derivative of methionine, homomethionine is synthesized through the process of chain elongation. In Arabidopsis thaliana and other members of the Cruciferae (Brassicaceae) family, it is synthesized as part of a multi-step pathway to generate glucosinolates. Glucosinolates are likely employed as a defense mechanism and are believed to be responsible for the pungent odour and taste associated with this plant family. The process starts in the cytosol of the plant cell with l-methionine as the primary substrate before moving into the chloroplast as 2-oxo-4-methylthiobutanoic acid. In the chloroplast, 3-isopropylmalate dehydratase plays a noteworthy role in catalyzing multiple reactions in the final synthesis of L-homomethionine.

Steps:
1. Hydrogen Ion + 2-[2-(methylsulfanyl)ethyl]-3-oxobutanedioate => 5-(methylsulfanyl)-2-oxopentanoate + Carbon dioxide; spontaneous; in Chloroplast
2. a proteinogenic amino acid + 5-(methylsulfanyl)-2-oxopentanoate <=> L-homomethionine + a 2-oxo carboxylate; catalysed by Branched-chain-amino-acid aminotransferase 3, chloroplastic (BCAT3); in Chloroplast
3. a 2-oxo carboxylate + L-Methionine => 2-Oxo-4-methylthiobutanoic acid + a proteinogenic amino acid; catalysed by Methionine aminotransferase BCAT4 (BCAT4); EC 2.6.1.88; in Cytoplasm
4. Acetyl-CoA + Water + 2-Oxo-4-methylthiobutanoic acid => 2-[(2'-methylsulfanyl)ethyl]malate + Hydrogen Ion + Coenzyme A; catalysed by Methylthioalkylmalate synthase 3, chloroplastic (IMS2); EC 2.3.3.17; in Chloroplast
5. 2-[(2'-methylsulfanyl)ethyl]malate <=> Water + 2-[(2'-methylsulfanyl)ethyl]maleate; catalysed by 2-(n'-methylthio)alkylmalate dehydratase (IPMI2, IIL1); EC 4.2.1.33; in Chloroplast
6. Water + 2-[(2'-methylsulfanyl)ethyl]maleate <=> 3-[(2'-methylsulfanyl)ethyl]malate; catalysed by 2-(n'-methylthio)alkylmalate dehydratase (IPMI2, IIL1); EC 4.2.1.33; in Chloroplast
7. 3-[(2'-methylsulfanyl)ethyl]malate + NAD => Hydrogen Ion + NADH + 2-[2-(methylsulfanyl)ethyl]-3-oxobutanedioate; catalysed by 3-isopropylmalate dehydrogenase 1, chloroplastic (IMD1); EC 1.1.1.85; in Chloroplast

Linked pathways:
Glucosinolate biosynthesis from homomethionine via L-homomethionine; Aliphatic glucosinolate biosynthesis, side chain elongation cycle via L-homomethionine

Proteins:
3-isopropylmalate dehydratase small subunit 1 (IPMI2, Q9ZW84); 3-isopropylmalate dehydratase large subunit (IIL1, Q94AR8); Branched-chain-amino-acid aminotransferase 3, chloroplastic (BCAT3, Q9M401); Methylthioalkylmalate synthase 3, chloroplastic (IMS2, Q9FN52); 3-isopropylmalate dehydrogenase 1, chloroplastic (IMD1, Q9FMT1); Methionine aminotransferase BCAT4 (BCAT4, Q9LE06)

Metabolites:
2-Oxo-4-methylthiobutanoic acid; 2-[(2'-methylsulfanyl)ethyl]malate; 2-[(2'-methylsulfanyl)ethyl]maleate; 2-[2-(methylsulfanyl)ethyl]-3-oxobutanedioate; 3-[(2'-methylsulfanyl)ethyl]malate; 5-(methylsulfanyl)-2-oxopentanoate; Acetyl-CoA; Carbon dioxide; Coenzyme A; Hydrogen Ion; L-Methionine; L-homomethionine; NAD; NADH; Water; a 2-oxo carboxylate; a proteinogenic amino acid

References:
PMID 11706188, PMID 17056707, PMID 14740211, PMID 12068099, PMID 10907853, PMID 27862469, PMID 11130713, PMID 17369439, PMID 12432038, PMID 14506289, PMID 19150812